# histidyl-tRNA synthetase (Histidyl-tRNA synthetase, hisS, UniProt P60906)

Organism: Escherichia coli K-12
EC: 6.1.1.21
Copies in the complex: 2

## Reactions catalysed
L-Histidine + Adenosine triphosphate + Hydrogen Ion + tRNA(His) => Adenosine monophosphate + Pyrophosphate + L-Histidyl-tRNA(His)

## Function
Involved in nucleotide binding. ATP + L-histidine + tRNA(His) = AMP + diphosphate + L-histidyl-tRNA(His).